Reaction: Acyl-CoA (MNXM729261) [side 1] = Acyl-CoA (MNXM729261) [side 2]
Mass and charge balanced. Transport between compartments.
Compounds:
- Acyl-CoA (MNXM729261; seedM:cpd11611), C22H31N7O17P3S*, charge -4, SMILES [*]C(=O)SCCNC(=O)CCNC(=O)[C@H](O)C(C)(C)COP(=O)([O-])OP(=O)([O-])OC[C@H]1O[C@@H](N2C=NC3=C(N)N=CN=C32)[C@H](O)[C@@H]1OP(=O)([O-])[O-]

The same reaction in each source database:
- ModelSEED: Acyl-CoA [outside] = Acyl-CoA [inside]

Names: Acyl Coenzyme A transport; ACOAt

Source identifiers: ModelSEED rxn12632
MetaNetX MNXR137139
